Fasting: From Physiology to Pathology
Fasting: From Physiology to Pathology. Dongmei Tang, et al. Adv Sci (Weinh). 2023 Mar;10(9):2204487. PMC10037992, F4

Fasting can affect the regeneration and differentiation of tissue and cells. A) FMD inhibits cell growth by regulating the AMPK‐mTOR signaling pathway; B) FMD modulates increased expression of Ngn3 which is an early developmental marker and leads to the regeneration of insulin‐producing β cells; C) FMD improves neuronal survival and differentiation neuronal survival and differentiation in brain tissue via inducing NeuroD1 expression; D) FMD stimulates regeneration and differentiation of oligodendrocytes and protects OPCs from apoptosis; E) FMD drives muscle differentiation via activating the expression of Pax‐7, which is a stem cell marker mainly expressed by muscle satellite stem cells; F) FMD promotes ISCs regeneration and division in part by increasing the numbers of crypt base columnar and enteroendocrine cells in intestinal tissue.

Automatic matches of the figure's words to Homo sapiens gene names (unchecked): MTOR, PDX1, NEUROD1, PAX7
